Candidate Homo sapiens genes, from OCR of the figure and alias matching: TLR9, BCR, STAT3, HIF1A, AHR, CD40

Caption: Survey of metabolic programs in Breg cells. Metabolic and regulatory programs share common signaling cascades in B cells developing regulatory properties. Activation signals from the BCR and TLR9 induce different intracellular pathways triggering HIF-1α a key player that govern transcription of the prototypic regulatory cytokine IL-10 gene and genes involved in the metabolic programs into the nucleus. The polarization into Breg cells is under the control of a number of transcription factors and enzymes having positive (pointed arrow) or inhibitory (flattened arrow) effects. Glycolysis has a central role to generate energy and biomolecules. Through the GLUT1 transporter, glucose fuels the TCA cycle within the mitochondria. During the TCA cycle, energy is generated through oxidative phosphorylation and fatty acid oxidation brings additional substrates to the TCA cycle and increases lipid synthesis. One intermediate of this pathway, the GGPP molecule produced during cholesterol metabolism induces Blimp1 another key transcription factor of the Breg program following TLR9 stimulation leading to enhanced IL-10 production. The co-stimulatory CD40 molecule can also stimulates HIF-1α to circumvent the BCR-dependent cascade and contributes to the Breg polarization. α-KG, α-ketoglutarate; AMPK, AMP-activated protein kinase; ATP, adenosine triphosphate; BCR, B cell receptor; GGPP, geranylgeranyl pyrophosphate; GSK3, glycogen synthase kinase 3; OXPHOS, Oxidative phosphorylation; STIM, stromal interaction molecule; TLR, Toll-like receptor.
Paper: Metabolic Program of Regulatory B Lymphocytes and Influence in the Control of Malignant and Autoimmune Situations. Cristian Iperi, et al. Front Immunol. 2021;12:735463. PMC8505885, F2
Pathway figure: Metabolic Program of Regulatory B Lymphocytes and Influence in the Control of Malignant and Autoimmune Situations
